Curated chemical-gene interactions, Comparative Toxicogenomics Database (part 19 of 21)
Organism: Mus musculus

- the compound results in increased neuronal action potential, in Ganglia, Spinal (PMID 31312012)
- [the compound results in increased neuronal action potential] which results in increased voltage-gated sodium channel activity, in Ganglia, Spinal (PMID 31312012)
- the compound affects neuron cellular homeostasis, in CA1 Region, Hippocampal (PMID 35489422)
- the compound affects neuron cellular homeostasis, in CA3 Region, Hippocampal (PMID 35489422)
- the compound affects neuron cellular homeostasis, in Dentate Gyrus (PMID 35489422)
- the compound affects neuron cellular homeostasis, in Submucous Plexus, Jejunum, Neurons (PMID 39000048)
- the compound affects neuron cellular homeostasis, in Myenteric Plexus, Jejunum, Neurons (PMID 39000048)
- [the compound affects neuron cellular homeostasis] which results in decreased expression of SLC18A3 protein, in Myenteric Plexus, Jejunum, Neurons (PMID 39000048)
- [the compound affects neuron cellular homeostasis] which results in decreased expression of SLC18A3 protein, in Submucous Plexus, Jejunum, Neurons (PMID 39000048)
- [the compound affects neuron cellular homeostasis] which results in increased expression of GAL protein, in Myenteric Plexus, Jejunum, Neurons (PMID 39000048)
- [the compound affects neuron cellular homeostasis] which results in increased expression of GAL protein, in Submucous Plexus, Jejunum, Neurons (PMID 39000048)
- [the compound affects neuron cellular homeostasis] which results in increased expression of NOS1 protein, in Myenteric Plexus, Jejunum, Neurons (PMID 39000048)
- [the compound affects neuron cellular homeostasis] which results in increased expression of NOS1 protein, in Submucous Plexus, Jejunum, Neurons (PMID 39000048)
- [the compound affects neuron cellular homeostasis] which results in increased expression of TAC1 protein, in Myenteric Plexus, Jejunum, Neurons (PMID 39000048)
- [the compound affects neuron cellular homeostasis] which results in increased expression of TAC1 protein, in Submucous Plexus, Jejunum, Neurons (PMID 39000048)
- [the compound affects neuron cellular homeostasis] which results in increased expression of VIP protein, in Myenteric Plexus, Jejunum, Neurons (PMID 39000048)
- [the compound affects neuron cellular homeostasis] which results in increased expression of VIP protein, in Submucous Plexus, Jejunum, Neurons (PMID 39000048)
- the compound affects neurotransmitter metabolic process, in Hippocampus (PMID 32027964)
- [the compound affects neurotransmitter metabolic process] which results in increased abundance of Dopamine, in Hippocampus (PMID 32027964)
- [the compound affects neurotransmitter metabolic process] which results in increased abundance of gamma-Aminobutyric Acid, in Hippocampus (PMID 32027964)
- [the compound affects neurotransmitter metabolic process] which results in increased abundance of Glutamic Acid, in Hippocampus (PMID 32027964)
- [the compound affects neurotransmitter metabolic process] which results in increased abundance of Serotonin, in Hippocampus (PMID 32027964)
- the compound affects neurotrophin signaling pathway, in Hypothalamus (PMID 23185968)
- the compound affects neurotrophin signaling pathway, in Cells, Cultured (PMID 23185968)
- [the compound co-treated with KN 93 co-treated with Calcimycin] results in increased nitric oxide biosynthetic process, in Carotid Arteries (PMID 25103225)
- [the compound co-treated with KN 93 co-treated with Losartan co-treated with Calcimycin] results in increased nitric oxide biosynthetic process, in Carotid Arteries (PMID 25103225)
- [the compound co-treated with Losartan co-treated with Calcimycin] results in increased nitric oxide biosynthetic process, in Carotid Arteries (PMID 25103225)
- the compound inhibits the reaction [Calcimycin results in increased nitric oxide biosynthetic process], in Carotid Arteries (PMID 25103225)
- the compound inhibits the reaction [[lipopolysaccharide, Escherichia coli O111 B4 results in increased nitric oxide biosynthetic process] which results in increased secretion of Nitric Oxide], in RAW 264.7 Cells (PMID 31416231)
- the compound results in increased nitric oxide biosynthetic process, in RAW 264.7 Cells (PMID 30609183)
- Tamoxifen inhibits the reaction [the compound inhibits the reaction [[lipopolysaccharide, Escherichia coli O111 B4 results in increased nitric oxide biosynthetic process] which results in increased secretion of Nitric Oxide]], in RAW 264.7 Cells (PMID 31416231)
- the compound results in decreased ossification, in Osteoblasts (PMID 23900028)
- the compound results in decreased ossification, in Cells, Cultured (PMID 23900028)
- the compound results in decreased osteoblast differentiation, in Bone Marrow, Macrophages (PMID 23900028)
- the compound results in decreased osteoblast differentiation, in Embryo, Mammalian, Forelimb, Cells, Cultured (PMID 34850234)
- the compound results in decreased osteoclast differentiation, in Bone Marrow, Macrophages (PMID 23900028)
- [Caffeine co-treated with the compound] results in decreased otic vesicle development, in Embryo, Mammalian (PMID 31756439)
- the compound results in decreased ovarian cumulus expansion, in Ovarian Follicle (PMID 29458137)
- the compound results in increased ovarian follicle atresia, in Ovarian Follicle (PMID 32407858)
- the compound results in increased ovarian follicle atresia, in Ovarian Follicle, Cells, Cultured (PMID 29958887)
- the compound results in increased ovarian follicle atresia, in Ovary (PMID 30675821)
- the compound affects ovarian follicle development, in Ovary (PMID 39322090)
- the compound affects ovarian follicle development, in Oocytes (PMID 24034936)
- the compound affects ovarian follicle development, in Ovarian Follicle (PMID 33509759)
- the compound results in decreased ovarian follicle development, in Ovary (PMID 24458533)
- the compound results in decreased ovarian follicle development, in Genitalia, Female (PMID 30629253)
- the compound results in decreased ovarian follicle development, in Ovarian Follicle (PMID 32407858)
- KISS1 protein inhibits the reaction [the compound results in decreased ovarian follicle development], in Ovarian Follicle (PMID 32407858)
- the compound results in decreased ovarian follicle endowment, in Ovary, Cells, Cultured (PMID 26049153)
- the compound results in decreased ovulation, in Ovarian Follicle (PMID 32407858)
- KISS1 protein inhibits the reaction [the compound results in decreased ovulation], in Ovarian Follicle (PMID 32407858)
- the compound affects ovulation cycle process, in Genitalia, Female (PMID 30629253)
- the compound results in increased phagocytic cup, in Embryo, Mammalian, Hypothalamus, Microglia (PMID 35250464)
- the compound affects phosphatidylcholine metabolic process, in Serum (PMID 38882385)
- the compound affects phosphatidylcholine metabolic process, in Testis (PMID 38882385)
- [the compound affects phosphatidylcholine metabolic process] which results in increased abundance of Phosphatidylcholines, in Serum (PMID 38882385)
- [the compound affects phosphatidylcholine metabolic process] which results in increased abundance of Phosphatidylcholines, in Testis (PMID 38882385)
- [the compound affects phosphatidylcholine metabolic process] which results in increased abundance of Phosphatidylcholines analog, in Testis (PMID 38882385)
- the compound affects placenta development, in Placenta (PMID 23593014, 30303745, 32071231)
- the compound affects polar body extrusion after meiotic divisions, in Oocytes (PMID 28178360)
- Melatonin inhibits the reaction [the compound affects polar body extrusion after meiotic divisions], in Oocytes (PMID 28178360)
- the compound results in increased positive regulation of actin filament polymerization, in Brain, Neural Crest, Cell Line, Tumor (PMID 39527977)
- rhosin inhibits the reaction [the compound results in increased positive regulation of actin filament polymerization], in Brain, Neural Crest, Cell Line, Tumor (PMID 39527977)
- Y 27632 inhibits the reaction [the compound results in increased positive regulation of actin filament polymerization], in Brain, Neural Crest, Cell Line, Tumor (PMID 39527977)
- the compound results in increased positive regulation of adipose tissue development, in Adipose Tissue, White (PMID 27145005)
- the compound results in increased positive regulation of adipose tissue development, in Body Regions, Adipose Tissue (PMID 29721103)
- Dietary Fats inhibits the reaction [the compound results in increased positive regulation of adipose tissue development], in Adipose Tissue, White (PMID 27145005)
- 2-(1,3-benzodioxol-5-yl)-N-(5-methyl-4-(1-(2-methylbenzoyl)-2,3-dihydroindol-5-yl)-1,3-thiazol-2-yl)acetamide inhibits the reaction [procyanidin inhibits the reaction [the compound results in increased positive regulation of apoptotic process]], in Testis, Leydig Cells, Cell Line (PMID 39117098)
- Acetylcysteine inhibits the reaction [the compound results in increased positive regulation of apoptotic process], in Leydig Cells, Cell Line (PMID 36315628)
- [the compound co-treated with Diethylhexyl Phthalate co-treated with Dibutyl Phthalate co-treated with butylbenzyl phthalate co-treated with diethyl phthalate co-treated with di-n-octyl phthalate co-treated with diisodecyl phthalate co-treated with diisononyl phthalate] results in increased positive regulation of apoptotic process, in Liver (PMID 35739755)
- [the compound co-treated with Diethylhexyl Phthalate co-treated with diethyl phthalate co-treated with diisononyl phthalate co-treated with di-n-octyl phthalate co-treated with Dibutyl Phthalate co-treated with butylbenzyl phthalate co-treated with diisodecyl phthalate] results in increased positive regulation of apoptotic process, in Testis (PMID 37364641)
- the compound results in decreased positive regulation of apoptotic process, in Ovary, Cells, Cultured (PMID 26049153)
- the compound results in decreased positive regulation of apoptotic process, in Insulin-Secreting Cells (PMID 27623287)
- the compound results in increased positive regulation of apoptotic process, in Glucagon-Secreting Cells (PMID 24189131)
- the compound results in increased positive regulation of apoptotic process, in Liver (PMID 39260547)
- the compound results in increased positive regulation of apoptotic process, in Ovary (PMID 32488702)
- the compound results in increased positive regulation of apoptotic process, in Leydig Cells, Cell Line (PMID 36315628)
- the compound results in increased positive regulation of apoptotic process, in Testis (PMID 36315628)
- the compound results in increased positive regulation of apoptotic process, in Spermatogonia (PMID 36858637)
- the compound results in increased positive regulation of apoptotic process, in Testis, Leydig Cells (PMID 38725370)
- the compound results in increased positive regulation of apoptotic process, in Testis, Leydig Cells, Cell Line (PMID 39117098)
- the compound results in increased positive regulation of apoptotic process, in Testis, Spermatogonia, Leydig Cells, Cell Line (PMID 38440074)
- the compound results in increased positive regulation of apoptotic process, in Testis, Spermatogonia, Leydig Cells (PMID 38538260)
- the compound results in increased positive regulation of apoptotic process, in Kidney, Kidney Tubules, Collecting, Cell Line, Transformed (PMID 32515636)
- Drugs, Chinese Herbal inhibits the reaction [the compound results in increased positive regulation of apoptotic process], in Ovary (PMID 32488702)
- Melatonin inhibits the reaction [the compound results in increased positive regulation of apoptotic process], in Testis, Spermatogonia, Leydig Cells, Cell Line (PMID 38440074)
- Melatonin inhibits the reaction [the compound results in increased positive regulation of apoptotic process], in Testis, Spermatogonia, Leydig Cells (PMID 38538260)
- procyanidin inhibits the reaction [the compound results in increased positive regulation of apoptotic process], in Testis, Leydig Cells, Cell Line (PMID 39117098)
- Resveratrol inhibits the reaction [the compound results in increased positive regulation of apoptotic process], in Kidney, Kidney Tubules, Collecting, Cell Line, Transformed (PMID 32515636)
- TRPM2 protein promotes the reaction [Resveratrol inhibits the reaction [the compound results in increased positive regulation of apoptotic process]], in Kidney, Kidney Tubules, Collecting, Cell Line, Transformed (PMID 32515636)
- VDAC1 promotes the reaction [the compound results in increased positive regulation of apoptotic process], in Spermatogonia (PMID 36858637)
- [[the compound results in increased degradation of FTH1 protein] which results in increased positive regulation of autophagy] which results in increased positive regulation of ferroptosis, in Placenta (PMID 38103660)
- the compound results in increased positive regulation of autophagy, in Spleen (PMID 35357751)
- the compound results in increased positive regulation of autophagy, in Testis, Leydig Cells (PMID 38725370)
- VDR protein promotes the reaction [the compound results in increased positive regulation of autophagy], in Testis, Leydig Cells (PMID 38725370)
- the compound promotes the reaction [Ovalbumin results in increased positive regulation of B cell chemotaxis], in Nasal Mucosa (PMID 35533451)
- the compound results in increased positive regulation of bile acid biosynthetic process, in Liver (PMID 37211107)
- the compound results in increased positive regulation of catalase activity, in Liver (PMID 39260547)
- the compound results in increased positive regulation of cell death, in Insulin-Secreting Cells (PMID 29161229)
- the compound results in increased positive regulation of cell death, in Ovarian Follicle, Oocytes, Cells, Cultured (PMID 29958887)
- the compound results in increased positive regulation of cell death, in Spermatocytes, Cell Line (PMID 30196065)
- the compound results in increased positive regulation of cell death, in RAW 264.7 Cells (PMID 33706241)
- the compound results in increased positive regulation of cell death, in Spermatozoa (PMID 38440074)
- Melatonin inhibits the reaction [the compound results in increased positive regulation of cell death], in Spermatozoa (PMID 38440074)
- the compound results in decreased positive regulation of cell growth, in Epididymis, Intra-Abdominal Fat, Adipocytes (PMID 27641926)
- the compound results in increased positive regulation of cell growth, in Adipocytes, White (PMID 27145005)
- the compound results in increased positive regulation of cell migration, in Endothelial Cells, Cell Line, Tumor (PMID 27480627)
- the compound results in increased positive regulation of cell migration, in Breast, Mammary Glands, Animal, Cell Line, Tumor (PMID 37308018)
- SNAI1 protein promotes the reaction [the compound results in increased positive regulation of cell migration], in Endothelial Cells, Cell Line, Tumor (PMID 27480627)
- Wortmannin inhibits the reaction [the compound results in increased positive regulation of cell migration], in Breast, Mammary Glands, Animal, Cell Line, Tumor (PMID 37308018)
- the compound inhibits the reaction [Lipopolysaccharides results in increased positive regulation of cell population proliferation], in Spleen, B-Lymphocytes (PMID 32023790)
- the compound results in increased positive regulation of cell population proliferation, in Insulin-Secreting Cells (PMID 27623287)
- [U 0126 co-treated with [the compound co-treated with 4,4'-bisphenol F co-treated with bisphenol S]] results in increased positive regulation of cell population proliferation, in Spermatocytes, Cell Line (PMID 30196065)
- the compound results in increased positive regulation of cell size, in Pancreas, Insulin-Secreting Cells (PMID 28774890)
- the compound results in increased positive regulation of cell size, in Mammary Glands, Animal (PMID 28244015)
- the compound results in increased positive regulation of cell size, in Viscera, Adipose Tissue, White (PMID 36469784)
- the compound results in increased positive regulation of cellular extravasation, in Lung (PMID 29737898)
- Acetylcysteine inhibits the reaction [the compound results in increased positive regulation of cellular response to oxidative stress], in Leydig Cells, Cell Line (PMID 36315628)
- Acetylcysteine inhibits the reaction [the compound results in increased positive regulation of cellular response to oxidative stress], in Liver, Hepatocytes (PMID 39260547)
- the compound results in increased positive regulation of cellular response to oxidative stress, in Leydig Cells, Cell Line (PMID 36315628)
- the compound results in increased positive regulation of cellular response to oxidative stress, in Testis (PMID 36315628)
- the compound results in increased positive regulation of cellular response to oxidative stress, in Liver, Hepatocytes (PMID 39260547)
- the compound results in increased positive regulation of cell volume, in Epididymis, Adipocytes (PMID 37755785)
- the compound results in increased positive regulation of cholesterol biosynthetic process, in Blood, Serum (PMID 39260547)
- the compound results in increased positive regulation of cholesterol storage, in Liver (PMID 27502578)
- [the compound co-treated with Diethylhexyl Phthalate co-treated with Dibutyl Phthalate co-treated with butylbenzyl phthalate co-treated with diethyl phthalate co-treated with di-n-octyl phthalate co-treated with diisodecyl phthalate co-treated with diisononyl phthalate] results in increased positive regulation of connective tissue replacement involved in inflammatory response wound healing, in Liver (PMID 35739755)
- the compound results in increased positive regulation of corticosterone secretion, in Adrenal Cortex, Cell Line, Tumor (PMID 26209791)
- pyrazolanthrone inhibits the reaction [the compound results in increased positive regulation of corticosterone secretion], in Adrenal Cortex, Cell Line, Tumor (PMID 26209791)
- the compound promotes the reaction [Toluene 2,4-Diisocyanate results in increased positive regulation of cytokine production involved in inflammatory response], in Lung (PMID 29846729)
- the compound results in decreased positive regulation of eating behavior (PMID 27641926)
- the compound inhibits the reaction [1-(4-(6-bromobenzo(1,3)dioxol-5-yl)-3a,4,5,9b-tetrahydro-3H-cyclopenta(c)quinolin-8-yl)ethanone inhibits the reaction [Ovalbumin results in increased positive regulation of eosinophil chemotaxis]], in Nasal Mucosa (PMID 35533451)
- the compound promotes the reaction [Ovalbumin results in increased positive regulation of eosinophil chemotaxis], in Nasal Mucosa (PMID 35533451)
- [Ovalbumin co-treated with the compound] results in increased positive regulation of eosinophil extravasation, in Lung (PMID 29737898)
- the compound results in increased positive regulation of epithelial to mesenchymal transition, in Endothelial Cells, Cell Line, Tumor (PMID 27480627)
- SNAI1 protein promotes the reaction [the compound results in increased positive regulation of epithelial to mesenchymal transition], in Endothelial Cells, Cell Line, Tumor (PMID 27480627)
- the compound results in increased positive regulation of ERK1 and ERK2 cascade, in Bone Marrow, Macrophages (PMID 23900028)
- the compound results in increased positive regulation of ERK1 and ERK2 cascade, in Cells, Cultured (PMID 23900028)
- [the compound co-treated with Diethylhexyl Phthalate co-treated with diethyl phthalate co-treated with diisononyl phthalate co-treated with di-n-octyl phthalate co-treated with Dibutyl Phthalate co-treated with butylbenzyl phthalate co-treated with diisodecyl phthalate] results in increased positive regulation of estradiol secretion, in Blood, Serum (PMID 37364641)
- the compound results in increased positive regulation of estradiol secretion, in Serum (PMID 28393075, 35598803)
- the compound results in increased positive regulation of estradiol secretion, in Testis, Leydig Cells, Cell Line (PMID 38440074)
- [1-Methyl-3-isobutylxanthine co-treated with the compound co-treated with INS protein] results in increased positive regulation of fat cell differentiation, in 3T3-L1 Cells (PMID 26820058)
- 2-chloro-5-nitrobenzanilide inhibits the reaction [[the compound co-treated with 1-Methyl-3-isobutylxanthine co-treated with INS protein] results in increased positive regulation of fat cell differentiation], in 3T3-L1 Cells (PMID 27273607)
- 4-nonylphenol promotes the reaction [the compound promotes the reaction [[INS protein co-treated with 1-Methyl-3-isobutylxanthine co-treated with Dexamethasone] results in increased positive regulation of fat cell differentiation]], in 3T3-L1 Cells (PMID 26944108)
- [the compound co-treated with 1-Methyl-3-isobutylxanthine co-treated with INS protein] results in increased positive regulation of fat cell differentiation, in 3T3-L1 Cells (PMID 27273607)
- the compound promotes the reaction [[1-Methyl-3-isobutylxanthine co-treated with Dexamethasone co-treated with INS protein] results in increased positive regulation of fat cell differentiation], in Adipocytes, Cells, Cultured (PMID 27145005)
- the compound promotes the reaction [[INS protein co-treated with 1-Methyl-3-isobutylxanthine co-treated with Dexamethasone] results in increased positive regulation of fat cell differentiation], in 3T3-L1 Cells (PMID 26944108)
- the compound results in increased positive regulation of fat cell differentiation, in 3T3-L1 Cells (PMID 26944108)
- the compound results in increased positive regulation of fat cell differentiation, in Adipocytes, White, Cells, Cultured (PMID 27145005)
- the compound results in increased positive regulation of feeding behavior (PMID 36469784)
- FTO intron mutant form inhibits the reaction [the compound results in increased positive regulation of feeding behavior] (PMID 36469784)
- [Tetrachlorodibenzodioxin co-treated with 2,4,5,2',4',5'-hexachlorobiphenyl co-treated with Diethylhexyl Phthalate co-treated with the compound] results in increased positive regulation of feeding behavior (PMID 32784060)
- [[Tetrachlorodibenzodioxin co-treated with 2,4,5,2',4',5'-hexachlorobiphenyl co-treated with Diethylhexyl Phthalate co-treated with the compound] results in increased positive regulation of feeding behavior] which results in decreased expression of LEP protein (PMID 32784060)
- the compound results in increased positive regulation of ferroptosis, in Testis (PMID 36153926)
- [the compound co-treated with Diethylhexyl Phthalate co-treated with diethyl phthalate co-treated with diisononyl phthalate co-treated with di-n-octyl phthalate co-treated with Dibutyl Phthalate co-treated with butylbenzyl phthalate co-treated with diisodecyl phthalate] results in increased positive regulation of follicle-stimulating hormone secretion, in Blood, Serum (PMID 37364641)
- the compound results in decreased positive regulation of glutamate uptake involved in transmission of nerve impulse, in Neocortex (PMID 28572023)
- the compound results in decreased positive regulation of glutamate uptake involved in transmission of nerve impulse, in Hippocampus (PMID 28572023)
- diphenyldiselenide inhibits the reaction [the compound results in decreased positive regulation of glutamate uptake involved in transmission of nerve impulse], in Neocortex (PMID 28572023)
- diphenyldiselenide inhibits the reaction [the compound results in decreased positive regulation of glutamate uptake involved in transmission of nerve impulse], in Hippocampus (PMID 28572023)
- the compound results in increased positive regulation of glutathione peroxidase activity, in Liver (PMID 39260547)
- the compound results in increased positive regulation of high-density lipoprotein particle clearance, in Blood, Serum (PMID 37211107, 39260547)
- the compound affects positive regulation of histone H3-K27 trimethylation, in Spermatogonia, Cell Line, Transformed (PMID 30015891)
- the compound results in increased positive regulation of histone H3-K9 trimethylation, in Spermatogonia, Cell Line, Transformed (PMID 30015891)
- the compound results in increased positive regulation of hydrogen peroxide biosynthetic process, in Liver (PMID 39260547)
- the compound results in increased positive regulation of inflammatory response, in Prefrontal Cortex (PMID 24824810)
- Acetylcysteine inhibits the reaction [[[the compound co-treated with Dietary Fats co-treated with Cholesterol co-treated with Cholic Acid] affects positive regulation of insulin secretion] which results in increased abundance of Insulin], in Serum (PMID 35622622)
- [[the compound co-treated with Dietary Fats co-treated with Cholesterol co-treated with Cholic Acid] affects positive regulation of insulin secretion] which results in increased abundance of Insulin, in Serum (PMID 35622622)
- the compound results in increased positive regulation of JUN kinase activity, in Bone Marrow, Macrophages (PMID 23900028)
- the compound results in increased positive regulation of JUN kinase activity, in Cells, Cultured (PMID 23900028)
- 2-(1,3-benzodioxol-5-yl)-N-(5-methyl-4-(1-(2-methylbenzoyl)-2,3-dihydroindol-5-yl)-1,3-thiazol-2-yl)acetamide inhibits the reaction [procyanidin inhibits the reaction [the compound results in increased positive regulation of lipid catabolic process]], in Testis, Leydig Cells, Cell Line (PMID 39117098)
- the compound results in increased positive regulation of lipid catabolic process, in Testis (PMID 36153926, 38440074)
- the compound results in increased positive regulation of lipid catabolic process, in Serum (PMID 36153926)
- the compound results in increased positive regulation of lipid catabolic process, in Liver (PMID 39260547)
- the compound results in increased positive regulation of lipid catabolic process, in Pancreas, Islets of Langerhans (PMID 38042274)
- the compound results in increased positive regulation of lipid catabolic process, in Placenta (PMID 38103660)
- the compound results in increased positive regulation of lipid catabolic process, in Testis, Leydig Cells, Cell Line (PMID 39117098)
- Centella asiatica extract inhibits the reaction [the compound results in increased positive regulation of lipid catabolic process], in Pancreas, Islets of Langerhans (PMID 38042274)
- Melatonin inhibits the reaction [the compound results in increased positive regulation of lipid catabolic process], in Testis (PMID 38440074)
- procyanidin inhibits the reaction [the compound results in increased positive regulation of lipid catabolic process], in Testis, Leydig Cells, Cell Line (PMID 39117098)
- [the compound co-treated with 1-Methyl-3-isobutylxanthine co-treated with INS protein] results in increased positive regulation of lipid storage, in 3T3-L1 Cells (PMID 27273607)
- the compound inhibits the reaction [[Dexamethasone co-treated with INS protein co-treated with 1-Methyl-3-isobutylxanthine] results in increased positive regulation of lipid storage], in 3T3-L1 Cells (PMID 30133442)
- the compound results in increased positive regulation of lipid storage, in Adipose Tissue, White (PMID 26944108)
- the compound results in increased positive regulation of lipid storage, in 3T3-L1 Cells (PMID 29410257)
- the compound results in increased positive regulation of lipid storage, in Groin, Adipose Tissue, White, Adipose Tissue, Brown, Adipocytes (PMID 39537008)
- [diethyl phthalate co-treated with Dibutyl Phthalate co-treated with butylbenzyl phthalate co-treated with diisodecyl phthalate co-treated with bis(2-propylheptyl)phthalate co-treated with the compound co-treated with 3,5,6-trichloro-2-pyridinol co-treated with 3-phenoxybenzoic acid co-treated with Dichlorodiphenyl Dichloroethylene] results in increased positive regulation of locomotion involved in locomotory behavior (PMID 32518293)
- the compound promotes the reaction [Ovalbumin results in increased positive regulation of lung goblet cell differentiation], in Bronchi, Respiratory Mucosa (PMID 29737898)
- the compound inhibits the reaction [1-(4-(6-bromobenzo(1,3)dioxol-5-yl)-3a,4,5,9b-tetrahydro-3H-cyclopenta(c)quinolin-8-yl)ethanone inhibits the reaction [Ovalbumin results in increased positive regulation of lymphocyte chemotaxis]], in Nasal Mucosa (PMID 35533451)
- the compound promotes the reaction [Ovalbumin results in increased positive regulation of lymphocyte chemotaxis], in Nasal Mucosa (PMID 35533451)
- [Ovalbumin co-treated with the compound] results in increased positive regulation of lymphocyte chemotaxis, in Lung (PMID 29737898)
- the compound results in increased positive regulation of macrophage activation, in RAW 264.7 Cells (PMID 31143956)
- [Dietary Fats co-treated with the compound] results in increased positive regulation of macrophage activation, in Macrophages (PMID 33239236)
- the compound results in increased positive regulation of macrophage apoptotic process, in Pancreas, Macrophages (PMID 24189131)
- the compound results in increased positive regulation of macrophage chemotaxis, in Heart, Macrophages (PMID 25862758)
- the compound results in increased positive regulation of macrophage chemotaxis, in Heart (PMID 28903498)
- the compound results in increased positive regulation of macrophage chemotaxis, in Islets of Langerhans (PMID 29161229)
- the compound results in increased positive regulation of macrophage chemotaxis, in Lung (PMID 29737898)
- the compound results in increased positive regulation of macrophage migration, in RAW 264.7 Cells (PMID 31143956)
- the compound results in increased positive regulation of mast cell degranulation, in Pericardium, Mast Cells (PMID 31551929)
- the compound inhibits the reaction [EGF protein results in increased positive regulation of meiotic cell cycle process involved in oocyte maturation], in Ovarian Follicle, Oocytes (PMID 29458137)

Compound: bisphenol A (MeSH C006780)
